Protein piccolo (gene PCLO, UniProt Q9Y6V0, HMDBP07933, locus 7q11.23-q21.3); also called Aczonin

Organism: Homo sapiens
Location: Cell junction; synapse
General function: Involved in transporter activity
Specific function: May act as a scaffolding protein involved in the organization of synaptic active zones and in synaptic vesicle trafficking
Domains: C2 (PF00168), zf-piccolo (PF05715)

Associated metabolites
Calcium

Gene Ontology
Component: synapse; membrane; organelle; vesicle; cytoplasmic vesicle; cytoplasmic membrane-bounded vesicle; cell part; coated vesicle; clathrin-coated vesicle; synaptic vesicle
Function: cation binding; transporter activity; ion binding; metal ion binding; binding; zinc ion binding; transition metal ion binding
Process: transport; establishment of localization

References
PMID 15489334, PMID 18187866, PMID 12853948, PMID 9628581, PMID 10508862